Transcription factor: COP1 (COP1 E3 ubiquitin ligase)
Organism: Homo sapiens
Source: OmniPath curated transcription factor targets

Targets, with the resources that list them (3):
- COP1 (COP1 E3 ubiquitin ligase): TRRUST; PMID 20062082
- MMP1 (matrix metallopeptidase 1): TRRUST; PMID 12615916
- PLAU (plasminogen activator, urokinase): TRRUST; PMID 12615916
